# uracil hydro-lyase (adding D-ribose 5-phosphate;pseudouridine-5'-phosphate-forming)
KEGG reaction R01055

Equation:
Uracil + D-Ribose 5-phosphate <=> Pseudouridine 5'-phosphate + H2O

Compounds:
* H2O (C00001, H2O)
* Uracil (C00106, C4H4N2O2)
* D-Ribose 5-phosphate (C00117, C5H11O8P)
* Pseudouridine 5'-phosphate (C01168, C9H13N2O9P)

Substrate-product pairs:
* Uracil / Pseudouridine 5'-phosphate (RC00432)
* D-Ribose 5-phosphate / Pseudouridine 5'-phosphate (RC00433)

Pathways:
* Pyrimidine metabolism (map00240)
* Metabolic pathways (map01100)

Enzymes:
* pseudouridylate synthase (EC 4.2.1.70)

Orthologs:
* pseudouridylate synthase (psuG, K16329): Arabidopsis AT1G50510; E. coli psuG
* pseudouridylate synthase / pseudouridine kinase (K16330)

Cross-references:
* RHEA: 18340

References:
* Preumont A et al. Molecular identification of pseudouridine-metabolizing enzymes. J Biol Chem 283:25238-46 (2008) PMID:18591240
